# PDXP
Type: protein
Organism: Homo sapiens
Identifier: Q96GD0
Protein name: Chronophin

Targets:
PDXP down-regulates the activity of CFL1 by dephosphorylation at Ser3. PMID 15580268
PDXP down-regulates the activity of MDM2 by dephosphorylation at Ser166. PMID 33414453